TRNA-queuosine biosynthesis in Teredinibacter turnerae (strain ATCC 39867 / T7901)

Class: tRNA modification

Member: NADPH-dependent 7-cyano-7-deazaguanine reductase, gene queF (TERTU_1141), UniProt C5BR59, EC 1.7.1.13
  7-aminomethyl-7-carbaguanine + 2 NADP(+) = 7-cyano-7-carbaguanine + 2 NADPH + 3 H(+) [RHEA:13409]
  Location: Cytoplasm
  Evidence for the pathway: by sequence model
